Curated lipid reactions of one Homo sapiens enzyme (SwissLipids):

- (2E)-octadecenoyl-CoA + NADPH + H(+) => octadecanoyl-CoA + NADP(+) [RHEA:35353]
- H+ + NADPH + (2E,7Z,10Z,13Z,16Z)-docosapentaenoyl-CoA => NADP+ + (7Z,10Z,13Z,16Z)-docosatetraenoyl-CoA [RHEA:39332]
- NADPH + H+ + (2E,7Z,10Z,13Z,16Z,19Z)-docosahexaenoyl-CoA => NADP+ + (7Z,10Z,13Z,16Z,19Z)-docosapentaenoyl-CoA [RHEA:39468]
- (2E,8Z,11Z,14Z)-eicosatetraenoyl-CoA + H+ + NADPH => (8Z,11Z,14Z)-eicosatrienoyl-CoA + NADP+ [RHEA:39320]
- (2E)-hexadecenoyl-CoA + H+ + NADPH => NADP+ + hexadecanoyl-CoA [RHEA:36144]

Name of this entry: TECR (Very-long-chain enoyl-CoA reductase, Q9NZ01), Homo sapiens.